Kinase or kinase group: PKC group
Species: Oryctolagus cuniculus
Database: Phospho.ELM

Substrates and sites (1):
- EIF2S2 (eukaryotic translation initiation factor 2 subunit beta): S13 GDEMIFDPTMSKKKKKKKKPF; PMID 8024572
